Fitness-associated gene depletion in the menaquinone pathway and central carbon metabolism of S
Profiling of genetic determinants required for fitness of community-associated methicillin-resistant Staphylococcus aureus in human blood. Nader Abdelmalek, et al. Microbiol Spectr. 2026 Jun;14(6). PMC13227979, F2

Schematic overview of fitness-associated gene depletion in the menaquinone pathway and central carbon metabolism of S. aureus. (A) The diagram illustrates the menaquinone biosynthesis pathway, gluconeogenesis, and the NAD+ salvage pathway, highlighting genes that contribute to bacterial fitness in human blood. Gene fitness was assessed using TraDIS analysis. Genes are color-coded based on fitness classification: orange indicates genes whose disruption significantly reduced fitness in blood (Log2FC ≤ −2, q-value < 0.01, logCPM > 2, mean control reads > 150), blue denotes genes essential for survival under standard laboratory conditions, and white represents genes with no significant fitness impact or lacking statistical significance. (B) Competitive assays in which SAUSA300_0355, fbp, glpD, pncA, and aroA2 mutants were each co-cultured with WT during growth in BHI and human blood. Data represent mean ± SD of biological replicates. The dashed line represents the cut-off (log10CI = −1). Statistical significance was assessed using a two-tailed unpaired Welch’s t-test. Asterisks indicate adjusted P values: *P < 0.05, ***P < 0.001, ns = not significant

Candidate Homo sapiens genes, from OCR of the figure and alias matching: SDHA, SDHB, SDHC
